Reaction: O2 + [reduced NADPH-hemoprotein reductase] + Monacolin L acid <-> H+ + H2O + [oxidized NADPH-hemoprotein reductase] + Monacolin J acid (SABIO-RK)

Aspergillus terreus: monacolin L hydroxylase (EC 1.14.14.125), lovA (Q9Y7C8). Source: Double oxidation of the cyclic nonaketide dihydromonacolin L to monacolin J by a single cytochrome P450 monooxygenase, LovA (PMID 21495633).
  O2 + Monacolin L acid + [reduced NADPH-hemoprotein reductase] => Monacolin J acid + H2O + [oxidized NADPH-hemoprotein reductase] + H+; rate law Michaelis-Menten; recombinant; 30 °C; Km(Monacolin L acid) 0.0062 ± 0.0011 M, Vmax 1.517e-10 ± 8.333e-12 mol s^-1 g^-1, concentration(unknown compound) 2.5 to 5 mg/ml, concentration(Monacolin L acid) 2e-06 to 5e-05 M